Organism: Homo sapiens
Category: Drug Action

Proteins
Tropomyosin alpha-1 chain (TPM1, P09493); Tropomyosin beta chain (TPM2, P07951); Beta-1 adrenergic receptor (ADRB1, P08588); cAMP-dependent protein kinase type I-alpha regulatory subunit (PRKAR1A, P10644); Ryanodine receptor 2 (RYR2, Q92736); Sodium/calcium exchanger 1 (SLC8A1, P32418); Sarcoplasmic/endoplasmic reticulum calcium ATPase 2 (ATP2A2, P16615); cAMP-dependent protein kinase catalytic subunit alpha (PRKACA, P17612)

Compounds and other labels in the diagram
Activation; Adenosine diphosphate; Adenosine triphosphate; Calcium; Epinephrine; Phosphate; Propranolol; Sodium; Troponin; Water

Description
On the World Health Organization's List of Essential Medicines and a prototypical drug of its class, propranolol is a non-cardioselective beta blocker and it is typically synthesized as a racemic mixture of 2 enantiomers where the S(-)-enantiomer has approximately 100 times the binding affinity for beta adrenergic receptors. It can be administered intravenously to the bloodstream or orally, where it passes through hepatic portal circulation, and enters the bloodstream to act on peripheral cells. This pathway focuses on cardiovascular effects of propranolol but as a relatively lipophilic drug, it can accumulate in the brain. In the brain, it antagonizes serotonergic receptors and inhibits (via receptor antagonism) adrenergic receptors - its psychiatric effects are under research currently. It may also be used for infant hemangioma. In the periphery, propranolol can target beta-1, beta-2, and beta-3 adrenergic receptors (hence its reduced selectivity compared to newer beta blockers, which has clinical implications in the treatment of dysrhythmias) to interfere with the normal epinephrine to adrenergic receptor binding, thus acting as a competitive antagonist - its cardiovascular effects on the beta-1 adrenergic receptor are responsible for its primary therapeutic use as a class II antidysrhythmic agent. It is also an antihypertensive and antianginal agent. In bronchial and vascular smooth muscle, propranolol can compete with epinephrine for beta-2 adrenergic receptors. By competing with catecholamines for adrenergic receptors, it inhibits sympathetic stimulation of the heart. The reduction of neurotransmitters binding to beta receptor proteins in the heart inhibits adenylate cyclase type 1. Because adenylate cyclase type 1 typically activates cAMP synthesis, which in turn activates PKA production, which then activates SRC and nitric oxide synthase, its inhibition causes the inhibition of cAMP, PKA, SRC and nitric oxide synthase signaling. Following this chain of reactions, we see that the inhibition of nitric oxide synthase reduces nitric oxide production outside the cell which results in vasoconstriction. On a different end of this reaction chain, the inhibition of SRC in essence causes the activation of Caspase 3 and Caspase 9. This Caspase cascade leads to cell apoptosis. The net result of all these reactions is a decreased sympathetic effect on cardiac cells, causing the heart rate to slow and arterial blood pressure to lower; thus, propranolol administration and binding reduces resting heart rate, cardiac output, afterload, blood pressure and orthostatic hypotension. By prolonging diastolic time, it can prevent re-infarction. One potentially less than desirable effect of non-selective beta blockers like propranolol is the bronchoconstrictive effect exerted by antagonizing beta-2 adrenergic receptors in the lungs. Clinically, it is used to increase atrioventricular block to treat supraventricular dysrhythmias. Propranolol also reduce sympathetic activity to manage hyperthyroidism, anxiety and tremor. As a result, propranolol is used to treat hypertension, angina, migraine headaches, and hypertrophic subaortic stenosis.

References
PMID 1563214, PMID 21738233, PMID 29952095, PMID 32743714, PMID 21125979, PMID 16610347, PMID 2868744, PMID 2872325, PMID 25354180, PMID 22639015

Pathway: Propranolol Action Pathway (New - beta blocker) (PW124471)